Possible Homo sapiens genes, matched automatically to the figure's text: HBEGF, EGFR, IL6R, KRAS, PRMT5

Caption: Previously, it was reported that PRMT5-mediated arginine methylation promoted proteolysis of RAF kinases thereby inhibiting MAPK pathway activation. In this work, Mazur et al. claim that, in cells expressing mutationally activated KRAS, the magnitude of ERK1/2, JNK and ERK5 MAPK activation is dependent on SMYD3-mediated methylation of lysine 260 of MAP3K2. However, the mechanism(s) by which mutated KRAS promote activity of the SMYD3→MAP3K2 signaling axis is not clear. In principle, there may be a direct biochemical link between KRAS and SMYD3→MAP3K2 signaling or the activity of this pathway may be sustained by an autocrine circuit due to KRAS-mediated induction of members of the EGF family of ligands (e.g. HB-EGF) or through secretion of inflammatory cytokines (e.g. IL-6).
Paper: Methylation Matters In KRAS Oncogenesis. Marian M. Deuker, et al. Nature. 2014 Jun 12;510(7504):225-226. PMC4250228, F1
Pathway figure: Methylation Matters In KRAS Oncogenesis
